Ligand: [14C]TEA
Type: synthetic organic

Targets:
- MATE2 [SLC47A2] (non-selective; human; PMID 17509534)
- Multidrug and toxin extrusion [SLC47A1] (non-selective; human; PMID 16330770, 16850272)